Cortodoxone
Homo sapiens, Comparative Toxicogenomics Database, MeSH D003350

Cortodoxone binds to protein:
- NR3C1 (PMID 15705660)

Cortodoxone results in increased activity of protein:
- NR3C2 (PMID 15780662)

Interactions in context:
- Cortodoxone binds to and results in increased activity of AR protein mutant form (PMID 11956172)
- CYP11B1 protein affects the metabolism of Cortodoxone (PMID 15522937, 15780661, 15985365)
- CYP11B1 protein results in increased metabolism of Cortodoxone (PMID 19900470)
- CYP11B2 protein affects the metabolism of Cortodoxone (PMID 15743198)
- CYP11B2 protein results in increased metabolism of Cortodoxone (PMID 19900470)

Effects on cell and tissue processes:
- [Fluconazole affects C21-steroid hormone metabolic process] which results in decreased abundance of Cortodoxone, in Adrenal Cortex, Cell Line, Tumor (PMID 23038793)
- [Fluconazole affects C21-steroid hormone metabolic process] which results in increased abundance of Cortodoxone, in Adrenal Cortex, Cell Line (PMID 23038793)
- [Ketoconazole affects C21-steroid hormone metabolic process] which results in decreased abundance of Cortodoxone, in Adrenal Cortex, Cell Line, Tumor (PMID 23038793)
- [Ketoconazole affects C21-steroid hormone metabolic process] which results in decreased abundance of Cortodoxone, in Adrenal Cortex, Cell Line (PMID 23038793)
- [Clotrimazole results in increased negative regulation of steroid hormone biosynthetic process] which results in decreased abundance of Cortodoxone, in Adrenal Cortex, Cell Line, Tumor (PMID 31330226)
- [Duloxetine Hydrochloride results in increased negative regulation of steroid hormone biosynthetic process] which results in decreased abundance of Cortodoxone, in Adrenal Cortex, Cell Line, Tumor (PMID 29100959)
- [Tramadol results in increased negative regulation of steroid hormone biosynthetic process] which results in decreased abundance of Cortodoxone, in Adrenal Cortex, Cell Line, Tumor (PMID 29100959)
- [Venlafaxine Hydrochloride results in increased negative regulation of steroid hormone biosynthetic process] which results in decreased abundance of Cortodoxone, in Adrenal Cortex, Cell Line, Tumor (PMID 29100959)
- [Fluconazole affects regulation of steroid hormone biosynthetic process] which results in decreased abundance of Cortodoxone, in Adrenal Cortex, Cell Line, Tumor (PMID 31330226)
- [Ketoconazole affects regulation of steroid hormone biosynthetic process] which results in decreased abundance of Cortodoxone, in Adrenal Cortex, Cell Line, Tumor (PMID 31330226)
- [Atorvastatin results in decreased steroid biosynthetic process] which results in decreased abundance of Cortodoxone, in Adrenal Cortex, Cell Line, Tumor (PMID 29574565)
- [Colforsin results in increased steroid biosynthetic process] which results in increased secretion of Cortodoxone, in Adrenal Cortex, Cell Line, Tumor (PMID 28235592)
- [Dimethoate affects steroid metabolic process] which results in decreased abundance of Cortodoxone, in Adrenal Cortex, Cell Line, Tumor (PMID 38176580)
- [Linuron affects steroid metabolic process] which results in decreased abundance of Cortodoxone, in Adrenal Cortex, Cell Line, Tumor (PMID 38176580)
